MNXR155294: reaction in the MetaNetX namespace

Reaction: L-glutamine + ATP + Cobyrinate + H2O = ADP + L-glutamate + Cob(II)yrinate a,c diamide + phosphate
Not balanced or not checked.
Compounds:
- L-glutamine (MNXM37; chebi:58359), C5H10N2O3, charge 0, SMILES NC(=O)CC[C@H]([NH3+])C(=O)[O-]
- ATP (MNXM3; chebi:30616), C10H12N5O13P3, charge -4, SMILES NC1=NC=NC2=C1N=CN2[C@@H]1O[C@H](COP(=O)([O-])OP(=O)([O-])OP(=O)([O-])[O-])[C@@H](O)[C@H]1O
- Cobyrinate (MNXM741357; biggM:cobya)
- H2O (WATER; mnx:WATER), H2O, charge 0, SMILES [H]O[H]
- ADP (MNXM40333; chebi:456216), C10H12N5O10P2, charge -3, SMILES NC1=NC=NC2=C1N=CN2[C@@H]1O[C@H](COP(=O)([O-])OP(=O)([O-])[O-])[C@@H](O)[C@H]1O
- L-glutamate (MNXM741173; chebi:29985), C5H8NO4, charge -1, SMILES [NH3+][C@@H](CCC(=O)[O-])C(=O)[O-]
- Cob(II)yrinate a,c diamide (MNXM741313; biggM:co2dam)
- phosphate (MNXM9; chebi:43474), HO4P, charge -2, SMILES [H]OP(=O)([O-])[O-]

The same reaction in each source database:
- BiGG CLGAL: ADP C10H12N5O10P2 + L-Glutamate + Phosphate + Cob(II)yrinate a,c diamide = ATP C10H12N5O13P3 + L-Glutamine + H2O H2O + Cobyrinate
